ZNF626 (Homo sapiens): relations recorded in Comparative Toxicogenomics Database

ZNF626 is affected by Aflatoxin B2 alpha [PMID 30157460]; Resveratrol [PMID 23557933]; benzo[a]pyrene [PMID 27901495]; benzo[e]pyrene [PMID 30157460]; copper(II) oxide [PMID 22077320]; copper(II) sulfate [PMID 19549813]; doxorubicin [PMID 29803840]; leflunomide [PMID 28988120]; methapyrilene [PMID 30157460]; paracetamol [PMID 26690555]; potassium chromate [PMID 22714537]; valproic acid [PMID 25979313, 28001369, 29154799]; vorinostat [PMID 27188386].